Target: KLK15
Organism: Homo sapiens
Identifier: Q9H2R5
Protein name: Kallikrein-15

Regulation collected from pathway and interaction resources:
PPARA (Peroxisome proliferator-activated receptor alpha) induces transcription of KLK15 [ExTRI, NTNU.Curated; PMID 7557447, 7776972, 8391237]
PPARG (Peroxisome proliferator-activated receptor gamma) induces transcription of KLK15 [ExTRI, NTNU.Curated; PMID 7557447]
RXRA (Retinoic acid receptor RXR-alpha) induces transcription of KLK15 [NTNU.Curated; PMID 8391237]
Transcription factors without a cited paper, each represses transcription of KLK15: NR2F1 [TFactS]

Intercellular roles and location: ecm, extracellular, intracellular, secreted